Pathway figure: Polarization and guidance in neurons
Paper: Cellular responses to extracellular guidance cues. Anastacia Berzat, et al. EMBO J. 2010 Aug 18;29(16):2734-2745. PMC2924648, F2
Text mining of the figure suggests these Homo sapiens genes: KRAS, GSK3B, PRKCA, NRAS, ACTA2, ACTA1, RAC2, ARC, GSK3A, PRKD3, PIK3R6, PRKCB, PIK3R5, HRAS, APC, ACTB, RAC1, RHOG, ACTG2, PIK3R3, RAC3, PIK3R4, ACTG1, PIK3CB, ACTC1, PIK3CA, PRKCZ, PRKCD, PIK3CD, PRKCQ, TIAM2, PRKCG, PIK3CG, PRKCE, PRKCI, PRKCH

Caption: Polarization and guidance in neurons. (A) Axon formation. The elongation of a single neurite to form an axon establishes a polarized neuron. In vivo this decision is guided by extracellular cues, but in vitro, stochastic changes in signalling activities at neurite tips, amplified by positive feedback loops, initiate axon formation. Several small GTPases localize to the tip of a presumptive axon. The proposed Rap1–Cdc42–Rac pathway is reminiscent of Rsr1–Cdc42–Rho in yeast polarization, although in the neurite, PI3 kinase seems to be the key downstream effector of Cdc42. It is capable of initiating a feedback loop through the generation of PIP3, a known activator of GEFs for Cdc42 and Rac. PI3 kinase is also a target of Ras and this too has been proposed to promote a feedback loop, probably through a Ras GEF. Changes in the dynamic behaviour of the actin and microtubule cytoskeletons at the neurite tip initiate axon extension. Rac directly regulates the actin and microtubule cytoskeletons through effector proteins such a LIM kinase and PAK kinase, but in addition the Par6–aPKC polarity complex, a direct target of Cdc42, localizes to the presumptive axon tip to promote stabilization of microtubules. This involves inhibition of GSK-3 leading to accumulation of APC at microtubule plus ends, though there is some uncertainty whether GSK-3 inhibition is direct (i.e. by phosphorylation) or indirect. (B) Axon guidance. A large number of extracellular cues are involved in guiding axons to their final destination. Both repulsive and attractive cues interact with the growth cone to influence the direction of elongation of axonal microtubules. They are thought to act by modifying the actin cytoskeleton in a spatially restricted manner within the growth cone causing it to turn towards or away from the source. In its simplest form, localized activation of Rho might be expected to lead to actomyosin-dependent retraction of the plasma membrane and induce turning away from a repellant, whereas activation of Rac or Cdc42 (↑) and inactivation of Rho (↓) could promote membrane protrusion and turning towards an attractant. Activation of GTPases can be achieved through activation of GEFs (↑) or inactivation of GAPs (↓). The situation is, however, clearly more complicated. Rac, for example, is activated during plexin-mediated repulsion, and the response to some repulsive cues can be reversed if the balance of cAMP and cGMP present within the growth cone is altered. Changes in cytosolic calcium seem to be essential for guidance signalling. A detailed understanding of these responses is lacking, but probably is dependent on the GEFs, GAPs and targets present in the growth cone of different neurons and their responsiveness to the different guidance cues encountered.
